N-Acetyl-D-glucosaminyldiphosphodolichol (cpd12559) in ModelSEED biochemistry

formula C33H57NO12P2, charge -2, mass 721.0

Synonyms: N-Acetyl-D-glucosaminyl-diphosphodolichol

KEGG C04500, G00001

Formed in:
- UDP-N-acetylglucosamine + Dolichyl phosphate <=> UMP + N-Acetyl-D-glucosaminyldiphosphodolichol (rxn05916, EC 2.7.8.15)
Consumed in:
- UDP-N-acetylglucosamine + N-Acetyl-D-glucosaminyldiphosphodolichol <=> UDP + H+ + Chitobiosyldiphosphodolichol (rxn06709, EC 2.4.1.141)
- UDP-N-acetylglucosamine + N-Acetyl-D-glucosaminyldiphosphodolichol <=> UDP + Glycan (rxn31485)
- UDP-N-acetylglucosamine + N-Acetyl-D-glucosaminyldiphosphodolichol <=> UDP + G00002 (rxn31711, EC 2.4.1.141)
- UDP-N-acetylglucosamine + N-Acetyl-D-glucosaminyldiphosphodolichol <=> UDP + N,N'-Chitobiosyldiphosphodolichol (rxn39565)